# MICROPHTHALMIA, SYNDROMIC 7
Organism: Homo sapiens
Source: DisGeNet, disease

Members (3):
1. COX7B, HCCS, NDUFB11